MNXR202275: reaction in the MetaNetX namespace

Reaction: reduced [NADPH--hemoprotein reductase] (MNXM1090405) + eburicol (MNXM726256) + O2 (MNXM735438) = oxidized [NADPH--hemoprotein reductase] (MNXM1090406) + 32-hydroxyeburicol (MNXM1378752) + H2O (WATER)
Not balanced or not checked.

The same reaction in each source database:
- Rhea 75427: eburicol + reduced [NADPH--hemoprotein reductase] + O2 = 32-hydroxyeburicol + oxidized [NADPH--hemoprotein reductase] + H2O + H(+)
